MNXR117129: sulfolactate dehydrogenase

Reaction: a reduced two electron carrier (MNXM36) + 3-sulfopyruvate (MNXM594) = 3-sulfolactic acid (MNXM4995) + Acceptor (MNXM8975)
Not balanced or not checked.
Compounds:
- a reduced two electron carrier (MNXM36; metacycM:Donor-H2), H4*, charge 0, SMILES [H][*]([H])([H])[H]
- 3-sulfopyruvate (MNXM594; chebi:57940), C3H2O6S, charge -2, SMILES O=C([O-])C(=O)CS(=O)(=O)[O-]
- 3-sulfolactic acid (MNXM4995; chebi:38023), C3H6O6S, charge 0, SMILES O=C(O)C(O)CS(=O)(=O)O
- Acceptor (MNXM8975; keggC:C00028)
EC numbers: 1.1.1; 1.1.1.-

The same reaction in each source database:
- MetaCyc RXN-11738: 3-sulfolactate + an oxidized electron carrier => 3-sulfopyruvate + a reduced two electron carrier
- ModelSEED rxn22089 (sulfolactate dehydrogenase; RXN-11738.c): Acceptor + RS-3-Sulfolactate = 3-Sulfopyruvate + Donor-H2
